A lipid-related gene of Mus musculus (LIPID MAPS Proteome Database).

Summary: Sphingomyelin, a major component of cell and Golgi membranes, is made by the transfer of phosphocholine from phosphatidylcholine onto ceramide, with diacylglycerol as a side product. The protein encoded by this gene is an enzyme that catalyzes this reaction primarily at the cell membrane. The synthesis is reversible, and this enzyme can catalyze the reaction in either direction. The encoded protein is required for cell growth. [provided by RefSeq, Oct 2008]
Catalytic Activity: A ceramide + a phosphatidylcholine = a sphingomyelin + a 1,2-diacyl-sn-glycerol.
Disruption Phenotype: Null mice are viable but exhibit increased cell membrane ceramide and decreased sphingomyelin levels. In both skeletal muscle and adipose tissue, there is a significant increase in glucose update. This leads to increased insulin sensitivity and ameliorated high-fat diet-induced obesity. There is blunted NFKB1- and MAP kinase-mediated responses to inflammatory stimuli and macrophages display increased cholesterol efflux into blood circulation. Liver SMS activity is dramatically reduced (by about 80%) but only small change in macrophage SMS2 activity (16%). No change in glycosphingolipid levels in plasma. Atherosclerosis in SMS2(-/-)/LDLR(-/-) mice is significantly decreased. {ECO:0000269 PubMed:19590047, ECO:0000269 PubMed:21844222, ECO:0000269 PubMed:22580896}.
Function: Sphingomyelin synthases synthesize the sphingolipid, sphingomyelin, through transfer of the phosphatidyl head group, phosphatidylcholine, on to the primary hydroxyl of ceramide. The reaction is bidirectional depending on the respective levels of the sphingolipid and ceramide. Plasma membrane SMS2 can also convert phosphatidylethanolamine (PE) to ceramide phosphatidylethanolamine (CPE). Major form in liver. Required for cell growth in certain cell types. Regulator of cell surface levels of ceramide, an important mediator of signal transduction and apoptosis. Regulation of sphingomyelin (SM) levels at the cell surface affects insulin sensitivity. {ECO:0000269 PubMed:19590047, ECO:0000269 PubMed:21844222, ECO:0000269 PubMed:22580896, ECO:0000269 PubMed:22849442}.
Ptm: Palmitoylated on Cys-331, Cys-332, Cys-343 and Cys-348; which plays an important role in plasma membrane localization.
Similarity: Belongs to the sphingomyelin synthase family.
Subcellular Location: Cell membrane ; Multi-pass membrane protein . Golgi apparatus membrane {ECO:0000250}; Multi-pass membrane protein . Note=Predominantly plasma membrane, some in Golgi apparatus.
Tissue Specificity: Expressed in liver and macrophages.
GO function: ceramide cholinephosphotransferase activity (ISS); kinase activity (IEA); sphingomyelin synthase activity (IEA)
GO process: sphingomyelin biosynthetic process (ISS)
GO component: Golgi apparatus (ISA); integral component of Golgi membrane (ISS); integral component of cell outer membrane (IEA); integral component of plasma membrane (ISS)
Domains: Sphingomyelin synthase-like domain

This is Sgms2, sphingomyelin synthase 2 (Mus musculus).